Curated chemical-gene interactions, Comparative Toxicogenomics Database
Organism: Homo sapiens

The compound results in increased expression of mRNA:
- CD274, CXCL5 (PMID 29053414)

The compound binds to protein:
- EIF2AK2 (PMID 27480630)

The compound results in decreased activity of protein:
- EIF2AK2 (PMID 12890478)

Interactions in context:
- the compound inhibits the reaction [deoxynivalenol results in increased expression of CXCL8 mRNA] (PMID 18599499)
- the compound inhibits the reaction [deoxynivalenol results in increased expression of CXCL8 protein] (PMID 18599499)
- the compound inhibits the reaction [Shiga Toxin 1 results in increased expression of CXCL8 mRNA] (PMID 18599499)
- the compound inhibits the reaction [Shiga Toxin 1 results in increased expression of CXCL8 protein] (PMID 18599499)
- the compound inhibits the reaction [Lipopolysaccharides results in increased expression of EIF2AK2 mRNA] (PMID 30794626)
- the compound inhibits the reaction [Lipopolysaccharides promotes the reaction [TNFSF11 protein results in increased expression of FOS protein]] (PMID 27718290)
- the compound inhibits the reaction [IFNG protein results in increased expression of RNF213 mRNA] (PMID 26278786)
- the compound inhibits the reaction [Lipopolysaccharides results in increased expression of IL1B mRNA] (PMID 30794626)
- the compound inhibits the reaction [Lipopolysaccharides results in increased secretion of IL1B protein] (PMID 30794626)
- the compound inhibits the reaction [Palmitic Acid results in increased expression of IL1B mRNA] (PMID 30794626)
- the compound inhibits the reaction [Palmitic Acid results in increased expression of IL1B protein] (PMID 30794626)
- the compound inhibits the reaction [[TNFSF11 protein results in increased susceptibility to Lipopolysaccharides] which results in increased expression of MATK protein] (PMID 27718290)
- the compound inhibits the reaction [Lipopolysaccharides promotes the reaction [TNFSF11 protein results in increased expression of NFATC1 protein]] (PMID 27718290)

Effects on cell and tissue processes:
- the compound inhibits the reaction [[TNFSF11 protein results in increased susceptibility to Lipopolysaccharides] which results in increased bone resorption], in RAW 264.7 Cells (PMID 27718290)
- the compound results in increased negative regulation of mitotic cell cycle, in HEK293 Cells (PMID 19046382)
- the compound inhibits the reaction [[TNFSF11 protein results in increased susceptibility to Lipopolysaccharides] which results in increased osteoclast differentiation], in Bone Marrow, Macrophages, Cells, Cultured (PMID 27718290)
- the compound inhibits the reaction [[TNFSF11 protein results in increased susceptibility to Lipopolysaccharides] which results in increased osteoclast differentiation], in RAW 264.7 Cells (PMID 27718290)

Compound: GW 506033X (MeSH C000617853)
